Ortholog: succinyl-diaminopimelate desuccinylase
KEGG ortholog K01439
Symbol: dapE
EC: 3.5.1.18

## Reactions catalysed
- N-Succinyl-LL-2,6-diaminoheptanedioate + H2O <=> Succinate + LL-2,6-Diaminoheptanedioate (R02734)

## Pathways
- Lysine biosynthesis (map00300)
- Metabolic pathways (map01100)
- Microbial metabolism in diverse environments (map01120)
- Biosynthesis of amino acids (map01230)

## Modules
- Lysine biosynthesis, succinyl-DAP pathway, aspartate => lysine (M00016)

## Functional classification
- KEGG Orthology (KO) > Brite Hierarchies > Protein families: metabolism > Peptidases and inhibitors
- Enzymes > 3. Hydrolases > 3.5  Acting on carbon-nitrogen bonds, other than peptide bonds > 3.5.1  In linear amides > 3.5.1.18  succinyl-diaminopimelate desuccinylase
- Peptidases and inhibitors > Metallo peptidases > Family M20

## Genes in model organisms
- Escherichia coli K-12 MG1655: dapE
- Bacillus subtilis subsp. subtilis 168: ytjP
- Mycobacterium tuberculosis H37Rv: dapE
- Pseudomonas aeruginosa PAO1: dapE

## Cross-references
- COG: COG0624
- GO: 0009014

## References
- Karita M et al. Characterization of Helicobacter pylori dapE and construction of a conditionally lethal dapE mutant. Infect Immun 65:4158-64 (1997) PMID:9317022
- Lin YK et al. Bacterial N-succinyl-L-diaminopimelic acid desuccinylase. Purification, partial characterization, and substrate specificity. J Biol Chem 263:1622-7 (1988) PMID:3276674
- Born TL et al. Hydrolysis of N-succinyl-L,L-diaminopimelic acid by the Haemophilus influenzae dapE-encoded desuccinylase: metal activation, solvent isotope effects, and kinetic mechanism. Biochemistry 37:10478-87 (1998) PMID:9671518
